MNXR188996: Uronolactonase, endoplasmic reticulum

Reaction: D-glucuronate + H(+) = D-glucurono-3,6-lactone + H2O
Mass and charge balanced.
Compounds:
- D-glucuronate (MNXM1105765; chebi:58720), C6H9O7, charge -1, SMILES O=C([O-])[C@H]1OC(O)[C@H](O)[C@@H](O)[C@@H]1O
- H(+) (MNXM1; mnx:PROTON), H, charge 1, SMILES [H+]
- D-glucurono-3,6-lactone (MNXM1105901; chebi:18268), C6H8O6, charge 0, SMILES O=C[C@H](O)[C@H]1OC(=O)[C@@H](O)[C@H]1O
- H2O (WATER; mnx:WATER), H2O, charge 0, SMILES [H]O[H]
EC numbers: 3.1.1; 3.1.1.19 (uronolactonase)

The same reaction in each source database:
- BiGG UROLACer (Uronolactonase, endoplasmic reticulum): H2O H2O + D-glucurono-6,3-lactone = H+ + D-Glucuronate
- KEGG R01483 (D-glucuronolactone lactonohydrolase): D-Glucuronolactone + H2O <=> D-Glucuronate
- MetaCyc RXN-14202: D-glucurono-6,3-lactone + H2O => D-glucopyranuronate + H+
- Rhea 30767: D-glucurono-3,6-lactone + H2O = D-glucuronate + H(+)
- ModelSEED rxn01081 (D-Glucuronolactone lactonohydrolase; R01483): H2O + Glucurone = H+ + Glucuronate
- VMH GLACLNH: Water + D-glucurono-6,3-lactone => h + D-glucuronate
- VMH UROLACer: h + D-glucuronate => Water + D-glucurono-6,3-lactone
